Possible Homo sapiens genes, matched automatically to the figure's text: CGAS, TBK1, IRF3

Caption: The graphical abstract of DDOST-regulated MITA-mediated signaling pathway.
Paper: MITA oligomerization upon viral infection is dependent on its N-glycosylation mediated by DDOST. Yi Tu, et al. PLoS Pathog. 2022 Nov;18(11):e1010989. PMC9710844, F7
Pathway figure: Graphical abstract of DDOST-regulated MITA-mediated signaling pathway
